Kinetic measurements of one enzymatic reaction
Human immunodeficiency virus: RNA-directed DNA polymerase (EC 2.7.7.49). Source: Nucleotide specificity of HIV-1 reverse transcriptases with amino acid substitutions affecting Ala-114 (PMID 15548134).
  - forward direction; rate law Michaelis-Menten; recombinant; pH 7, 37 °C; concentration(ddATP) 1e-06 to 0.004 M, concentration(DNA) 3e-08 M, kcat 0.03883 ± 0.002333 s^-1, concentration(unknown compound) 1.5e-09 to 8e-09 M, kcat/Km(ddATP) 6.117e+04 M^-1 s^-1, Km(ddATP) 6.36e-07 ± 2.2e-07 M
  - forward direction

Reaction: DNA + ddATP <-> Diphosphate + DNA (SABIO-RK)